Organism: Listeria monocytogenes serotype 4b (strain CLIP80459)

Sub-pathway: deamido-NAD(+) from nicotinate D-ribonucleotide
Step 1 of 1: Probable nicotinate-nucleotide adenylyltransferase, gene nadD (Lm4b_01498), UniProt C1KVD5, EC 2.7.7.18
  nicotinate beta-D-ribonucleotide + ATP + H(+) = deamido-NAD(+) + diphosphate [RHEA:22860]
  Evidence for the pathway: by sequence model

Sub-pathway: NAD(+) from deamido-NAD(+) (ammonia route)
Step 1 of 1: NH(3)-dependent NAD(+) synthetase, gene nadE (Lm4b_01106), UniProt C1L207, EC 6.3.1.5
  deamido-NAD(+) + NH4(+) + ATP = AMP + diphosphate + NAD(+) + H(+) [RHEA:21188]
  Function: Catalyzes the ATP-dependent amidation of deamido-NAD to form NAD. Uses ammonia as a nitrogen source.
  Evidence for the pathway: by sequence model

Sub-pathway: quinolinate from iminoaspartate
Step 1 of 1: Quinolinate synthase, gene nadA (Lm4b_02037), UniProt C1KWW9, EC 2.5.1.72
  iminosuccinate + dihydroxyacetone phosphate => quinolinate + phosphate + 2 H2O + H(+) [RHEA:25888]
  Cofactors: [4Fe-4S] cluster
  Location: Cytoplasm
  Function: Catalyzes the condensation of iminoaspartate with dihydroxyacetone phosphate to form quinolinate.
  Evidence for the pathway: by sequence model

Pathway: NAD(+) biosynthesis (cofactor biosynthesis) in Listeria monocytogenes serotype 4b (strain CLIP80459).
